Inhibition, Deiodinase 1 leads to Decreased, Triiodothyronine (T3) in tissues
Key event relationship 1198, AOP-Wiki
Upstream event: Inhibition, Deiodinase 1
Downstream event: Decreased, Triiodothyronine (T3) in tissues

Taxa (evidence): African clawed frog

Part of:
- Type I iodothyronine deiodinase (DIO1) inhibition leading to altered amphibian metamorphosis (AOP 189)